Organism: Homo sapiens

Regulation collected from pathway and interaction resources:
E2F4 (Transcription factor E2F4) regulates transcription of [this gene product] [HTRIdb; PMID 17531812]

Intercellular roles and location: cell surface, intracellular, plasma membrane, receptor, transmembrane

Target: OR13C8
Identifier: Q8NGS7
Protein name: Olfactory receptor 13C8